# 4-hydroxyphenylacetaldehyde oxime monooxygenase
KEGG ortholog K13029
Symbol: CYP71E1
EC: 1.14.14.37

## Reactions catalysed
- 4-Hydroxyphenylacetonitrile + Oxygen + [Reduced NADPH---hemoprotein reductase] <=> (S)-4-Hydroxymandelonitrile + [Oxidized NADPH---hemoprotein reductase] + H2O (R02708)
- (Z)-4-Hydroxyphenylacetaldoxime <=> 4-Hydroxyphenylacetonitrile + H2O (R04306)
- (E)-4-Hydroxyphenylacetaldehyde oxime + [Reduced NADPH---hemoprotein reductase] + Oxygen <=> (S)-4-Hydroxymandelonitrile + [Oxidized NADPH---hemoprotein reductase] + 2 H2O (R05728)
- (E)-4-Hydroxyphenylacetaldehyde oxime <=> (Z)-4-Hydroxyphenylacetaldehyde oxime (R11442)

## Pathways
- Cyanoamino acid metabolism (map00460)
- Metabolic pathways (map01100)
- Biosynthesis of secondary metabolites (map01110)

## Modules
- Cyanogenic glycoside biosynthesis, tyrosine => dhurrin (M00369)

## Functional classification
- KEGG Orthology (KO) > Brite Hierarchies > Protein families: metabolism > Cytochrome P450
- Enzymes > 1. Oxidoreductases > 1.14  Acting on paired donors, with incorporation or reduction of molecular oxygen > 1.14.14  With reduced flavin or flavoprotein as one donor, and incorporation of one atom of oxygen into the other donor > 1.14.14.37  4-hydroxyphenylacetaldehyde oxime monooxygenase
- Cytochrome P450 > Cytochrome P450, plant type > CYP71 family

## Genes in model organisms
- Oryza sativa japonica (Japanese rice): 4334792, 4352333

## Cross-references
- GO: 0050592

## References
- Bak S et al. Cloning of three A-type cytochromes P450, CYP71E1, CYP98, and CYP99 from Sorghum bicolor (L.) Moench by a PCR approach and identification by expression in Escherichia coli of CYP71E1 as a multifunctional cytochrome P450 in the biosynthesis of the cyanogenic glucoside dhurrin. Plant Mol Biol 36:393-405 (1998) PMID:9484480
